Data on one enzyme class from the literature (BRENDA) (part 4 of 9)
Reaction: ATP + (deoxyribonucleotide)n-3'-hydroxyl + 5'-phospho-(deoxyribonucleotide)m = (deoxyribonucleotide)n+m + AMP + diphosphate
Natural substrates and products in Chlorella virus: ATP + (deoxyribonucleotide)n + (deoxyribonucleotide)m -> AMP + diphosphate + (deoxyribonucleotide)m+n [Cao 2002, Sriskanda 1998]; CVLig relaxes negatively supercoiled plasmid DNA in the presence of 10 mM AMP to generate a mixture of partially relaxed topoisomers, fully relaxed circles, and nicked circular products [Crut 2008]
Substrates and products in Chlorella virus: ATP + (deoxyribonucleotide)n + (deoxyribonucleotide)m -> AMP + diphosphate + (deoxyribonucleotide)m+n (joins 2 DNA sequences on a DNA template but not on a RNA template) [Cao 2002]; ATP + (deoxyribonucleotide)n + (deoxyribonucleotide)m -> AMP + diphosphate + (deoxyribonucleotide)m+n [Crut 2008, Samai 2011]; ATP + (deoxyribonucleotide)n + (deoxyribonucleotide)m -> AMP + diphosphate + (deoxyribonucleotide)n+m [Shuman 2009, Piserchio 2010]; ATP + (single-stranded DNA splinted by RNA)m + (single-stranded DNA splinted by RNA)n -> AMP + diphosphate + (single-stranded DNA splinted by RNA)m+n [Lohman 2014]; abortive adenylylation is suppressed at low ATP concentrations (below 100 mM) and pH higher than 8, leading to increased product yields. The ligation reaction is rapid for a broad range of substrate sequences, but is relatively slower for substrates with a 5'-phosphorylated dC or dG residue on the 3' side of the ligation junction [Lohman 2014]
Cofactors in Chlorella virus: ATP [Crut 2008, Shuman 2009, Piserchio 2010]; ATP dependent on [Samai 2011]
Metals and ions in Chlorella virus: Mg2+ (required) [Crut 2008]; Mn2+ (increases activity) [Lohman 2014]; NaCl (rate of ligation is inhibited by concentrations of more than 100 mM NaCl) [Lohman 2014]
Inhibitors (-) in Chlorella virus: phosphate wild type enzyme activity is reduced by 4%, 35%, 73%, and 91% at 100 mM, 150 mM, 200 mM, and 250 mM phosphate, respectively [Samai 2011]
KM in Chlorella virus: 0.000001 mM for (single-stranded DNA splinted by RNA)m (value below, pH 7.4, 25°C) [Lohman 2014]
kcat in Chlorella virus: 0.008 s-1 for (single-stranded DNA splinted by RNA)m (pH 7.4, 25°C) [Lohman 2014]
Variants in Chlorella virus: D29A (crystal structure) [Cao 2002]; K29A (arrests ligation reaction at the substrate adenylation step) [Cao 2002]; Cdel5 (mutant lacking the C-terminal pentapeptide HEEDR of motif VI, 1% of wild-type DNA ligase activity) [Sriskanda 1998]; D297A (14% of wild-type DNA ligase activity) [Sriskanda 1998]; E295A (90% of wild-type DNA ligase activity) [Sriskanda 1998]; E296A (52% of wild-type DNA ligase activity) [Sriskanda 1998]; F286A (13% of wild-type DNA ligase activity) [Sriskanda 1998]; F289A (42% of wild-type DNA ligase activity) [Sriskanda 1998]; H294A (92% of wild-type DNA ligase activity) [Sriskanda 1998]; P284A (53% of wild-type DNA ligase activity) [Sriskanda 1998]; P287A (59% of wild-type DNA ligase activity) [Sriskanda 1998]; R285A (26% of wild-type DNA ligase activity) [Sriskanda 1998]; R293A (30% of wild-type DNA ligase activity) [Sriskanda 1998]; R298A (85% of wild-type DNA ligase activity) [Sriskanda 1998]; K27A (the mutant cannot form the covalent ligase-adenylate intermediate and hence cannot form DNA-adenylate, but retains the ability to seal a preadenylylated nick) [Crut 2008]; F190A the mutant has 31% of wild type nick sealing activity [Samai 2011]; F215A the mutant has 70% of wild type nick sealing activity [Samai 2011]; F215L the mutant has 75% of wild type nick sealing activity [Samai 2011]; F276A/M278A the mutant has 42% of wild type nick sealing activity [Samai 2011]; F286A the mutant has 4% of wild type nick sealing activity [Samai 2011]; F286L the mutant has 61% of wild type nick sealing activity [Samai 2011]; K274A the mutant has 34% of wild type nick sealing activity [Samai 2011]; K274Q the mutant has 72% of wild type nick sealing activity [Samai 2011]; K274R the mutant has 67% of wild type nick sealing activity [Samai 2011]; K281A/C283A the mutant has 73% of wild type nick sealing activity [Samai 2011]; N214A the mutant has 51% of wild type nick sealing activity [Samai 2011]; N214D the mutant has 94% of wild type nick sealing activity [Samai 2011]; N214L the mutant has 113% of wild type nick sealing activity [Samai 2011]; N214Q the mutant has 98% of wild type nick sealing activity [Samai 2011]; R285A the mutant has 7% of wild type nick sealing activity [Samai 2011]; R285K the mutant has 6% of wild type nick sealing activity [Samai 2011]; R285Q the mutant has 8% of wild type nick sealing activity [Samai 2011]; S218A/R220A the mutant has 49% of wild type nick sealing activity [Samai 2011]; S221A/T222A/H223A the mutant has 42% of wild type nick sealing activity [Samai 2011]
Variants in Chlorella virus: S235A the mutant has 112% of wild type nick sealing activity [Samai 2011]; S235A/K281A/C283A the mutant has 49% of wild type nick sealing activity [Samai 2011]; T249A the mutant has 92% of wild type nick sealing activity [Samai 2011]; V288A the mutant has 58% of wild type nick sealing activity [Samai 2011]; V288I the mutant has 91% of wild type nick sealing activity [Samai 2011]; V288T the mutant has 74% of wild type nick sealing activity [Samai 2011]; Y217A the mutant has 44% of wild type nick sealing activity [Samai 2011]; Y217F the mutant has 112% of wild type nick sealing activity [Samai 2011]; Y217L the mutant has 84% of wild type nick sealing activity [Samai 2011]; Y217S the mutant has 85% of wild type nick sealing activity [Samai 2011]
Subunits in Chlorella virus: 298 amino acid Chlorella virus PBCV-1 ligase is the smallest eukaryotic DNA ligase known [Sriskanda 1998]
pH optimum in Chlorella virus: 7.5 (assay at) [Lohman 2014]
Temperature optimum in Chlorella virus: 25 °C (assay at) [Lohman 2014]
Crystal structure in Chlorella virus: 2.0 A crystal structure of D29A mutant complexed with AMP [Cao 2002]
Cloning in Chlorella virus: expression in Escherichia coli [Sriskanda 1998]; expressed in Escherichia coli BL21(DE3) cells [Crut 2008, Piserchio 2010, Samai 2011]
Purification in Chlorella virus: recombinant DNA ligase [Sriskanda 1998]; Ni-agarose column chromatography and phosphocellulose column chromatography [Crut 2008]; Co2+ affinity column chromatography and Sepacryl S-100 gel filtration [Piserchio 2010]; nickel-agarose column chromatography and phosphocellulose column chromatography [Samai 2011]
Reaction and mechanism in Bos taurus: ATP + (deoxyribonucleotide)n-3'-hydroxyl + 5'-phospho-(deoxyribonucleotide)m = (deoxyribonucleotide)n+m + AMP + diphosphate (uni-uni uni-bi ping-pong mechanism. The order of substrate addition and product release is as follows: ATP, diphosphate, nicked DNA, sealed DNA, 5'-AMP) [Teraoka 1983]
Natural substrates and products in Bos taurus: ATP + (deoxyribonucleotide)n + (deoxyribonucleotide)m -> ? [Lindahl 1992, Tomkinson 1997]; ATP + (deoxyribonucleotide)n + (deoxyribonucleotide)m -> ? (DNA ligase III plays a role in meiotic recombination) [Husain 1995]; ATP + (deoxyribonucleotide)n + (deoxyribonucleotide)m -> ? (DNA ligase III may be involved in DNA repair) [Wang 1994]; ATP + (deoxyribonucleotide)n + (deoxyribonucleotide)m -> AMP + diphosphate + (deoxyribonucleotide)m+n [Tomkinson 1998]
Substrates and products in Bos taurus: ATP + (deoxyribonucleotide)n + (deoxyribonucleotide)m -> AMP + diphosphate + (deoxyribonucleotide)n+m (DNA ligase III: repairs single-strand breaks in DNA, but is unable to perform either blunt end ligation or AMP-dependent relaxation of supercoiled DNA. The enzyme can join both the oligo(dT)*poly(rA) and oligo(rA)*poly(dT) hybrid substrates) [Lindahl 1992]; ATP + (deoxyribonucleotide)n + (deoxyribonucleotide)m -> AMP + diphosphate + (deoxyribonucleotide)n+m [Tomkinson 1997, Teraoka 1986, Terakoa 1982, Teraoka 1983, Husain 1995, Wang 1994]; ATP + (deoxyribonucleotide)n + (deoxyribonucleotide)m -> AMP + diphosphate + (deoxyribonucleotide)n+m (inability to ligate oligo(dT)*poly(rA)) [Lasko 1990a]; ATP + DNA -> AMP + diphosphate + ? [Lasko 1990a, Teraoka 1986, Teraoka 1983]; ATP + (deoxyribonucleotide)n + (deoxyribonucleotide)m -> AMP + diphosphate + (deoxyribonucleotide)n+m (converts nicked circular DNA molecules to a covalently closed form) [Söderhäll 1973]; ATP + (deoxyribonucleotide)n + (deoxyribonucleotide)m -> AMP + diphosphate + (deoxyribonucleotide)n+m (DNA ligase I joins single strand breaks in double stranded DNA, is active on oligo(dT) hybridized to poly(dA), and does not catalyze the joining of oligo(dT)*poly(rA). DNA ligase II and III catalyze the joining of oligo(dT)*poly(rA)) [Tomkinson 1991]; ATP + (deoxyribonucleotide)n + (deoxyribonucleotide)m -> AMP + diphosphate + (deoxyribonucleotide)m+n (inable to join oligo(dT) molecules hybridized to poly(rA)) [Tomkinson 1998]; ATP + (deoxyribonucleotide)n + (deoxyribonucleotide)m -> AMP + diphosphate + (deoxyribonucleotide)m+n (ligation of oligo(dT)/poly(dA) and oligo(dT)/poly(rA) and oligo(rA)/poly(dT)) [Tomkinson 1998]; ATP + (deoxyribonucleotide)n + (deoxyribonucleotide)m -> AMP + diphosphate + (deoxyribonucleotide)m+n (ligation of oligo(dT)/poly(dA) and oligo(dT)/poly(rA), unable to ligate oligo(rA)/poly(dT)) [Tomkinson 1998]
Metals and ions in Bos taurus: Mg2+ (required) [Lindahl 1992, Terakoa 1982, Söderhäll 1973, Teraoka 1983]; Mg2+ (Km: 0.9 mM) [Terakoa 1982]; Mg2+ (optimal concentration: 10 mM) [Teraoka 1983]
Activators (+) in Bos taurus: polyamines (polyamines activate at suboptimal concentrations of Mg2+) [Terakoa 1982]; spermidine (5 mM, increases the Km for nicked DNA, increases reaction velocity) [Teraoka 1983]; spermine (0.5 mM, increases the Km for nicked DNA, increases reaction velocity) [Teraoka 1983]
Inhibitors (-) in Bos taurus: dATP (competitive with respect to ATP) [Teraoka 1983]
KM in Bos taurus: 0.00004 mM for DNA (nicked DNA, enzyme DNA ligase II) [Lasko 1990a, Teraoka 1986]; 0.00011 mM for DNA (nicked DNA, enzyme DNA ligase I) [Lasko 1990a]; 0.002 mM for ATP (DNA ligase I) [Lasko 1990a]; 0.002 mM for ATP (ATP, ATP-diphosphate exchange reaction) [Lasko 1990a]; 0.04 mM for ATP (DNA ligase II) [Lasko 1990a, Teraoka 1986]; 0.00011 mM for DNA (nicked DNA 5'-phosphoryl ends) [Teraoka 1983]; 0.002 mM for ATP (ATP) [Teraoka 1983]
kcat in Bos taurus: 0.117 s-1 for DNA [Teraoka 1983]
Localisation in Bos taurus: nucleus [Lindahl 1992, Tomkinson 1997, Husain 1995, Wang 1994, Lasko 1990b]; nucleus (DNA ligase II is more firmly retained in isolated cell nuclei than DNA ligase I) [Lasko 1990a]
Source tissue in Bos taurus: thymus [Lindahl 1992, Tomkinson 1997, Lasko 1990a, Teraoka 1986, Terakoa 1982, Söderhäll 1973, Teraoka 1983, Tomkinson 1991, Lasko 1990b, Tomkinson 1998]; testis [Tomkinson 1997, Husain 1995, Tomkinson 1998]; MDBK cell [Lasko 1990b]; liver [Tomkinson 1998]
Subunits in Bos taurus: monomer [Lindahl 1992]; x * 125000, denaturing PAGE [Tomkinson 1997]; x * 120000-130000, SDS-PAGE, gel filtration under denaturing conditions, DNA ligase I [Lasko 1990a]; monomer (1 * 68000, SDS-PAGE) [Teraoka 1986]; 1 * 130000, SDS-PAGE [Terakoa 1982]; x * 125000, SDS-PAGE, gel filtration under denaturing conditions [Tomkinson 1990]; monomer (1 * 100000) [Tomkinson 1998]
Molecular weight in Bos taurus: 125000 Da (x * 125000, denaturing PAGE) [Tomkinson 1997]; 68000 Da (sucrose density gradient centrifugation) [Teraoka 1986]; 120000-130000 Da (sucrose density gradient centrifugation, highly asymetric shape) [Terakoa 1982]; 130000 Da (1 * 130000, SDS-PAGE) [Terakoa 1982]; 85000 Da (and a higher MW form of MW 175000, gel filtration, sucrose density gradient centrifugation) [Söderhäll 1973]; 175000 Da (DNA ligase I, gel filtration, sucrose density gradient centrifugation) [Söderhäll 1973]; 100000 Da (gel filtration) [Husain 1995]; 98000 Da (hydrodynamic measurements) [Tomkinson 1990]; 125000 Da (x * 125000, SDS-PAGE, gel filtration under denaturing conditions) [Tomkinson 1990]; 100000 Da (1 * 100000) [Tomkinson 1998]
pH optimum in Bos taurus: 7.4-8 (DNA ligase I, in Tris-HCl buffer) [Söderhäll 1973]; 7.8 (DNA ligase II) [Söderhäll 1973]
Thermal stability in Bos taurus: 42 °C [Lindahl 1992]; 40 °C (DNA ligase II, rapid loss of activity above) [Söderhäll 1973]; 42 °C (DNA ligase II, 5 min, 50% inactivation) [Söderhäll 1973]; 50 °C (DNA ligase I is stable to prolonged heating) [Söderhäll 1973]; 52 °C (DNA ligase I, 5 min, 50% inactivation) [Söderhäll 1973]
Storage in Bos taurus: -70°C, stable for at least 2 months [Terakoa 1982]
Purification in Bos taurus: DNA ligase I [Tomkinson 1997, Tomkinson 1990]; DNA ligase II [Teraoka 1986]; DNA ligase III [Husain 1995]
Natural substrates and products in Pyrococcus furiosus: ATP + (deoxyribonucleotide)n + (deoxyribonucleotide)m -> AMP + diphosphate + (deoxyribonucleotide)n+m [Tanabe 2014]
Substrates and products in Pyrococcus furiosus: ATP + (deoxyribonucleotide)n + (deoxyribonucleotide)m -> AMP + diphosphate + (deoxyribonucleotide)m+n [Pascal 2008]; ATP + ADP -> P1-(5'-adenosyl),P3-(5'-adenosyl)triphosphate + diphosphate [Sillero 2002]; ATP + CDP -> P1-(5'-adenosyl),P3-(5'-cytidyl)triphosphate + diphosphate [Sillero 2002]; ATP + CTP -> P1-(5'-adenosyl),P4-(5'-cytidyl)tetraphosphate + diphosphate [Sillero 2002]; ATP + dCTP -> P1-(5'-adenosyl),P4-[5'-(2'-deoxycytidyl)]tetraphosphate + diphosphate [Sillero 2002]; ATP + dGTP -> P1-(5'-adenosyl),P4-[5'-(2'-deoxyguanosyl)]tetraphosphate + diphosphate [Sillero 2002]; ATP + dTTP -> P1-(5'-adenosyl),P4-(5'-thymidyl)tetraphosphate + diphosphate [Sillero 2002]; ATP + GDP -> P1-(5'-adenosyl),P3-(5'-guanosyl)triphosphate + diphosphate [Sillero 2002]; ATP + GTP -> P1-(5'-adenosyl),P4-(5'-guanosyl)tetraphosphate + diphosphate [Sillero 2002]; ATP + UTP -> P1-(5'-adenosyl),P4-(5'-uridinyl)tetraphosphate + diphosphate [Sillero 2002]; ATP + XDP -> P1-(5'-adenosyl),P4-(5'-xanthosyl)tetraphosphate + diphosphate [Sillero 2002]; ATP + XTP -> P1-(5'-adenosyl),P4-(5'-xanthosyl)tetraphosphate + diphosphate [Sillero 2002]; the rate of synthesis of Ap4N is double that of the corresponding Ap3N [Sillero 2002]; ATP + (deoxyribonucleotide)n + (deoxyribonucleotide)m -> AMP + diphosphate + (deoxyribonucleotide)n+m (no DNA ligase activity in presence of ADP, AMP, and NAD+) [Kiyonari 2006]; ATP + (deoxyribonucleotide)n + (deoxyribonucleotide)m -> AMP + diphosphate + (deoxyribonucleotide)n+m (annealing of two short oligonucleotides, a 5'-phosphate-terminated strand 30mer (phosphate-5'-AGGTCGACTCCAGAGGATTGTTGACCGGCC-3') and a 5'-TET labeled 20mer (TET-5'-CGCCAAGCTTGCATTCCTAC-3'), to a 40mer complementary oligonucleotide target (5'-CAATCCTCTGGAGTCGACCTGTAGGAATGCAAGCTTGGCG-3')) [Tanabe 2014]
Cofactors in Pyrococcus furiosus: ATP [Pascal 2008]
Metals and ions in Pyrococcus furiosus: Mg2+ (optimal concentration: 4 mM) [Sillero 2002]
Activators (+) in Pyrococcus furiosus: proliferating cell nuclear antigen (stimulatory effect of Pyrococcus furiosus proliferating cell nuclear antigen (PCNA) on the enzyme activity of Pyrococcus furiosus DNA ligase is observed not at low ionic strength, but at a high salt concentration, at which a DNA ligase alone cannot bind to a nicked DNA substrate. Identification of the amino acid residues that are critical for PCNA binding in a loop structure located in the N-terminal DNA-binding domain of Ppyrococcus furiosus DNA ligase. The pentapeptide motif QKSFF is involved in the PCNA-interacting motifs, in which Gln and the first Phe are especially important for stable binding with PCNA) [Kiyonari 2006]
KM in Pyrococcus furiosus: 0.001 mM for ATP (pH 7.5, 70°C, synthesis of P1-(5'-adenosyl),P4-(5'-guanosyl)tetraphosphate) [Sillero 2002]; 0.4 mM for GTP (pH 7.5, 70°C, synthesis of P1-(5'-adenosyl),P4-(5'-guanosyl)tetraphosphate) [Sillero 2002]
Function in Pyrococcus furiosus: physiological function (DNA ligases seal single-strand breaks in double-stranded DNA and their function is essential to maintain the integrity of the genome during various aspects of DNA metabolism, such as replication, excision repair and recombination. DNA-strand breaks are frequently generated as reaction intermediates in these events and the sealing of these breaks depends solely on the proper function of DNA ligase) [Nishida 2005]
Variants in Pyrococcus furiosus: molecular biology (the enzyme is used in the ligase chain reaction) [Sillero 2002]; K249A (mutant enzyme shows no no adenylyltransferase activity) [Kiyonari 2006]; K534A (the wild-type R531A and mutant K534A enzymes exhibit almost the same DNA ligation activities both in the presence and in the absence of externally added ATP, contains AMP in the crystal) [Nishida 2006]; R531A (the wild-type R531A and mutant K534A enzymes exhibit almost the same DNA ligation activities both in the presence and in the absence of externally added ATP, contains AMP in the crystal) [Nishida 2006]; R531A/K534A (the mutations of both basic residues (R531A and K534A) severely affected the ligation activity, especially in the absence of ATP, does not contain AMP in the crystal) [Nishida 2006]; D540R/delC4 (DelC4 i.e. deletion of the four C-terminal residues, nick-joining activities of the mutant is enhanced as compared to that of the D540R single substitution) [Tanabe 2014]; D540R/DELTAC4 (the combination of the Asp540-replacement and the elimination of ionic residues in the helix, forming interactions with adenylylation domain, effectively enhances the activity) [Tanabe 2014]; D540R/K554A/K558A (the combination of the Asp540-replacement and the elimination of ionic residues in the helix, forming interactions with adenylylation domain, effectively enhances the activity) [Tanabe 2014]; D540R/K554A/K558A (nick-joining activities of the mutant is enhanced, as compared to that of the D540R single substitution) [Tanabe 2014]; combination of the D540R-replacement and the elimination of ionic residues in the helix, forming interactions with AdD, effectively enhances the activity [Tanabe 2014]; D540A (mutant exhibits notably enhanced nick-joining activity compared with that of the wild type enzyme, the mutant enzyme exhibits activity about twice as high as that of the wild type within 10 min) [Tanabe 2012]; D540A/Q547A/K554A/K558A (the mutant enzyme exhibits activity about twice as high as that of the wild type within 10 min. The D540A ligation is almost the same as that of the D540A/Q547A/K554A/K558A mutant enzyme, thus implying that a single substitution for Asp540 might exert a more dominant effect than the substitutions of the other three polar and ionic residues at the C terminus) [Tanabe 2012]; D540K (the mutant exhibits notably enhanced nick-joining activity compared with that of the wild type enzyme) [Tanabe 2012]; D540R (the mutant exhibits notably enhanced nick-joining activity compared with that of the wild type enzyme) [Tanabe 2012]
Variants in Pyrococcus furiosus: D540S (the mutant exhibits notably enhanced nick-joining activity compared with that of the wild type enzyme) [Tanabe 2012]; Q547A/K554A/K558A (nick ligation activity of the mutant is slightly higher than that of the wild type enzyme) [Tanabe 2012]; R544A (mutant R544A displays a notable reduction in nick-joining activity (less than 45% of the input substrate ligated) in comparison with that of mutant R544A/Q547A/K554A/K558A) [Tanabe 2012]; R544A/Q547A/K554A/K558A (mutant enzyme exhibits low activity. Mutant R544A displays a notable reduction in nick-joining activity (less than 45% of the input substrate ligated) in comparison with that of mutant R544A/Q547A/K554A/K558A) [Tanabe 2012]
pH optimum in Pyrococcus furiosus: 7.2-7.5 [Sillero 2002]; 7.5 (assay at) [Tanabe 2014]
Temperature optimum in Pyrococcus furiosus: 70 °C [Sillero 2002]; 60 °C (assay at) [Tanabe 2014]; 60 °C [Tanabe 2012]
Crystal structure in Pyrococcus furiosus: in complex with the AMP-DNA reaction intermediate [Pascal 2008]; hanging-drop vapour diffusion method, crystals of the archaeal DNA ligase from Pyrococcus furiosus aree obtained using 6.6%(v/v) ethanol as a precipitant and diffracted X-rays to 1.7 A resolution. They belong to the monoclinic space group P2(1), with unit-cell parameters a = 61.1, b = 88.3, c = 63.4 A, beta = 108.9°. The asymmetric unit contains one ligase molecule [Nishida 2005]; 1.8 A resolution structure of Pyrococcus furiosus DNA ligase. The enzyme comprises the N-terminal DNA binding domain, the middle adenylation domain, and the C-terminal OB-fold domain. The architecture of each domain resembles those of human DNA ligase I, but the domain arrangements differ strikingly between the two enzymes [Nishida 2006]
Cloning in Pyrococcus furiosus: expression in Escherichia coli [Kiyonari 2006]; overexpression of wild-type and mutant enzymes in Escherichia coli [Tanabe 2012]
Reaction and mechanism in Mammalia: ATP + (deoxyribonucleotide)n-3'-hydroxyl + 5'-phospho-(deoxyribonucleotide)m = (deoxyribonucleotide)n+m + AMP + diphosphate (mechanism: 1. formation of a covalent enzyme-adenylate complex, the ATP is cleaved to AMP and diphosphate with adenylyl residue linked by a phosphoramidate bond to the epsilon-amino group of a specific lysine residue at the active site of the protein, 2. the activated AMP residue of the DNA ligase-adenylate intermediate is transferred to the 5'-phosphate terminus of a single strand break in double-stranded DNA to generate a covalent DNA-AMP complex with a 5'-5' phosphoanhydride bond, 3. in the final step of DNA ligation, unadenylated DNA ligase is required for the generation of a phosphodiester bond and catalyzes displacement of the AMP residue through attack by adjacent 3'-hydroxyl group of the adenylylated site) [Lindahl 1992, Tomkinson 1997]
Natural substrates and products in Mammalia: ATP + (deoxyribonucleotide)n + (deoxyribonucleotide)m -> ? (DNA ligase I is the key enzyme for joining Okazaki fragments during lagging-strand DNA synthesis in mammalian cells and also for completion of DNA excision repair processes) [Lindahl 1992]; ATP + (deoxyribonucleotide)n + (deoxyribonucleotide)m -> ? (DNA ligase III-beta is expressed only in male meiotic germ cells, suggesting a role for this isoform in meiotic recombination) [Tomkinson 1997]; ATP + (deoxyribonucleotide)n + (deoxyribonucleotide)m -> ? (DNA ligase I is involved in DNA replication) [Tomkinson 1997]; ATP + (deoxyribonucleotide)n + (deoxyribonucleotide)m -> ? [Engler 1982]
Substrates and products in Mammalia: ATP + (deoxyribonucleotide)n + (deoxyribonucleotide)m -> AMP + diphosphate + (deoxyribonucleotide)n+m (DNA ligase III: repairs single-strand breaks in DNA, but is unable to perform either blunt end ligation or AMP-dependent relaxation of supercoiled DNA. The enzyme can join both the oligo(dT)*poly(rA) and oligo(rA)*poly(dT) hybrid substrates) [Lindahl 1992]; ATP + (deoxyribonucleotide)n + (deoxyribonucleotide)m -> AMP + diphosphate + (deoxyribonucleotide)n+m (joins restriction enzyme DNA fragments with staggered ends. Catalyzes blunt end ligation of DNA, this reaction is stimulated greatly by macromolecular crowding conditions. DNA ligase I is much more effective in blunt end joining than DNA ligase II and III, but is less efficient than T4 DNA ligase. DNA ligase acts at low efficiency as a topoisomerase, relaxing supercoiled DNA in an AMP-dependent reversal of the last step of the ligation reaction, joins oligo(dT) molecules hydrogen-bonded to poly(dA), is not able to ligate oligo(dT) with a poly(rA) complementary strand, can join oligo(rA) molecules hydrogen-bonded to poly(dT)) [Lindahl 1992]; ATP + (deoxyribonucleotide)n + (deoxyribonucleotide)m -> AMP + diphosphate + (deoxyribonucleotide)n+m (DNA ligase I: seals single-strand breaks in DNA) [Lindahl 1992]; dATP + (deoxyribonucleotide)n + (deoxyribonucleotide)m -> dAMP + diphosphate + (deoxyribonucleotide)n+m [Lindahl 1992, Engler 1982]; DNA ligase I is induced upon cell proliferation, DNA ligase II, and III not [Lindahl 1992]; ATP + (deoxyribonucleotide)n + (deoxyribonucleotide)m -> AMP + diphosphate + (deoxyribonucleotide)n+m [Tomkinson 1997, Engler 1982, Maunders 1993]; ATP + (deoxyribonucleotide)n + (deoxyribonucleotide)m -> AMP + diphosphate + (deoxyribonucleotide)n+m (inability to ligate oligo(dT)*poly(rA)) [Lasko 1990a]
Metals and ions in Mammalia: Mg2+ (required) [Lindahl 1992, Engler 1982]; Mg2+ [Maunders 1993]
Activators (+) in Mammalia: bovine serum albumin (stimulates) [Lindahl 1992]; human fibroblast line GM1492, but not several related fibroblast lines, expresses substantial amounts of a heat-stable protease-sensitive factor, which stimulates calf thymus DNA ligase I [Lindahl 1992]; phosphate (DNA ligase I is a phosphoprotein, dephosphorylation causes drastic reduction in enzyme activity) [Lindahl 1992]; XRCC1 (DNA ligase III-alpha forms a complex with the DNA single-strand break repair protein XRCC1) [Tomkinson 1997]; Reducing agent (reducing agents, e.g. 2-mercaptoethanol or dithiothreitol required) [Engler 1982, Maunders 1993]
Inhibitors (-) in Mammalia: Arabinosyl-2-fluoro-ATP [Lindahl 1992]; dephosphorylation causes drastic reduction in enzyme activity [Lindahl 1992]; pyridoxal 5'-phosphate (DNA ligase I) [Lindahl 1992]; ATP (inhibits the last step of the reaction, which involves cleavage of the diphosphate bond of the DNA-adenylate intermediate and phosphodiester bond formation) [Tomkinson 1997]; pyridoxal 5'-phosphate (inhibits last step of the reaction, which involves cleavage of the diphosphate bond of the DNA-adenylate intermediate and phosphodiester bond formation) [Tomkinson 1997]; dATP [Engler 1982, Maunders 1993]
KM in Mammalia: 0.0005-0.001 mM for ATP (DNA ligase I) [Lindahl 1992]; 0.01-0.1 mM for ATP (DNA ligase II) [Lindahl 1992]; 0.0002-0.0015 mM for ATP (DNA ligase I) [Engler 1982]; 0.045-0.1 mM for ATP (DNA ligase II) [Engler 1982]
Localisation in Mammalia: nucleus (DNA ligase I, II and III. DNA ligase I is more firmly associated with the nucleus than DNA ligase I. DNA ligase III is associated with the condensed chromatin that is present from anaphase to telophase) [Lindahl 1992]; nucleus [Tomkinson 1997, Lasko 1990a]
Source tissue in Mammalia: lymphoblast [Lindahl 1992]; germ (male meiotic cell, ligase III-beta is expressed only in male meiotic germ cells) [Tomkinson 1997]
Subunits in Mammalia: dimer (1 * 46000 + 1 * 100000, DNA ligase III, SDS-PAGE. It cannot be concluded whether the 46000 MW peptide is an essential and integral part of DNA ligase III, or if it represents a separate protein that binds tentaciously to the 100000 MW DNA ligase component) [Lindahl 1992]; monomer (1 * 68000-72000, DNA ligase II, SDS-PAGE) [Lindahl 1992]; monomer (1 * 125000-130000, DNA ligase I, SDS-PAGE) [Lindahl 1992]; monomer [Engler 1982]
Molecular weight in Mammalia: DNA ligase I, and II have a markedly asymetric structure, gel filtration data lead to a gross overestimation of the MW [Lindahl 1992]; 46000 Da (1 * 46000 + 1 * 100000, DNA ligase III, SDS-PAGE. It cannot be concluded whether the 46000 MW peptide is an essential and integral part of DNA ligase III, or if it represents a separate protein that binds tentaciously to the 100000 MW DNA ligase component) [Lindahl 1992]; 100000 Da (1 * 46000 + 1 * 100000, DNA ligase III, SDS-PAGE. It cannot be concluded whether the 46000 MW peptide is an essential and integral part of DNA ligase III, or if it represents a separate protein that binds tentaciously to the 100000 MW DNA ligase component) [Lindahl 1992]; 102000 Da (sucrose density gradient centrifugation) [Lindahl 1992]; 85000 Da (gel filtration) [Engler 1982]; 200000 Da (gel filtration) [Engler 1982]
pH optimum in Mammalia: 7.4-8 (DNA ligase I, in Tris-HCl buffer) [Engler 1982]
Thermal stability in Mammalia: 42 °C (rapid inactivation, DNA ligase II) [Lindahl 1992]
Stability in Mammalia: DNA ligase I is highly sensitive to partial proteolysis [Lindahl 1992]; Tween 20, 0.2% or bovine serum albumin stabilizes [Lindahl 1992]
Purification in Mammalia: DNA ligase I, II, III, and IV [Tomkinson 1997]; DNA ligase I and II [Lasko 1990a]
Application in Mammalia: analysis (essential reagent in studies on nucleic acid structure and metabolism. In combination with polynucleotide kinase end-group labeling, DNA ligase can be used to identify 3'- and 5'-end groups at single-strand interruptions by nearest neighbor analysis. DNA) [Engler 1982]

Enzyme: EC 6.5.1.1: DNA ligase (ATP).
Protein in Chlorella virus: studied in [Cao 2002, Sriskanda 1998, Crut 2008, Shuman 2009, Piserchio 2010, Samai 2011, Lohman 2014]
Names used in Chlorella virus: PBCV-1 DNA ligase [Sriskanda 1998, Lohman 2014]; CVLig [Crut 2008]; DNA ligase [Crut 2008, Lohman 2014]; ATP-dependent DNA ligase [Shuman 2009, Piserchio 2010]; Lig [Piserchio 2010, Samai 2011]
Protein in Bos taurus: calf; DNA ligase I, II [Lindahl 1992]; studied in [Tomkinson 1997, Terakoa 1982, Husain 1995]; calf [Lasko 1990a, Teraoka 1986, Söderhäll 1973, Teraoka 1983, Lasko 1990b]; DNA ligase II [Wang 1994]; calf; DNA ligase I, II, III [Tomkinson 1991]; calf; DNA ligase I [Tomkinson 1990]; indication, that DNA ligase II from bovine liver is derived from DNA ligase IIIalpha by proteolysis [Tomkinson 1998]
Names used in Bos taurus: DNA ligase I [Tomkinson 1998]; DNA ligase II [Tomkinson 1998]; DNA ligase III [Tomkinson 1998]
Protein in Pyrococcus furiosus: studied in [Pascal 2008, Nishida 2005, Tanabe 2012]; lig (P56709) [Sillero 2002, Kiyonari 2006, Nishida 2006, Tanabe 2014]
Names used in Pyrococcus furiosus: DNA ligase [Pascal 2008, Sillero 2002]; PfuLig [Kiyonari 2006, Nishida 2006, Tanabe 2014, Tanabe 2012]; PF1635 (locus name) [Tanabe 2014]
Protein in Mammalia: DNA ligase I, II, and III [Lindahl 1992]; DNA ligase I, II, III-alpha, III-beta, and IV. DNA ligase II appears to be derived from DNA ligase III by a proteolytic mechanism [Tomkinson 1997]; studied in [Lasko 1990a, Engler 1982, Maunders 1993]

References:
[Lindahl 1992] Lindahl, T.; Barnes, D.E. Mammalian DNA ligases (1992), Annu. Rev. Biochem., 61, 251-281.
[Tomkinson 1997] Tomkinson, A.E.; Levin, D.S. Mammalian DNA ligases (1997), BioEssays, 19, 893-901.
[Lasko 1990a] Lasko, D.D.; Tomkinson, A.E.; Lindahl, T. Eukaryotic DNA ligases (1990), Mutat. Res., 236, 277-287.
[Engler 1982] Engler, M.J.; Richardson, C.C. DNA ligases (1982), The Enzymes, 3rd Ed. (Boyer, P. D. , ed. ), 15, 3-29.
[Maunders 1993] Maunders, M.J. DNA and RNA ligases (EC 6.5.1.1, EC 6.5.1.2, and EC 6.5.1.3) (1993), Methods Mol. Biol., 16, 213-230.
[Teraoka 1986] Teraoka, H.; Sumikawa, T.; Tsukada, K. Purification of DNA ligase II from calf thymus and preparation of rabbit antibody against calf thymus DNA ligase II (1986), J. Biol. Chem., 261, 6888-6892.
[Terakoa 1982] Terakoa, H.; Tsukada, K. Eukaryotic DNA ligase. Purification and properties of the enzyme from bovine thymus and immunochemical studies of the enzyme from animal tissues (1982), J. Biol. Chem., 257, 4758-4763.
[Söderhäll 1973] Söderhäll, S.; Lindahl, T. Two DNA ligase activities from calf thymus (1973), Biochem. Biophys. Res. Commun., 53, 910-916.
[Teraoka 1983] Teraoka, H.; Sawai, M.; Tsukada, K. Kinetic studies on the reaction catalyzed by DNA ligase from calf thymus (1983), Biochim. Biophys. Acta, 747, 117-122.
[Husain 1995] Husain, I.; Tomkinson, A.E.; Burkhart, W.A.; Moyer, M.B.; Ramos, W.; Mackey, Z.B.; Besterman, J.M.; Chen, J. Purification and characterization of DNA ligase III from bovine testes. Homology with DNA ligase II and vaccinia DNA ligase (1995), J. Biol. Chem., 270, 9683-9690.
[Wang 1994] Wang, Y.C.; Burkhart, W.A.; Mackey, Z.B.; Moyer, M.B.; Ramos, W.; Husain, I.; Chen, J.; Besterman, J.M.; Tomkinson, A.E. Mammalian DNA ligase II is highly homologous with vaccinia DNA ligase. Identification of the DNA ligase II active site for enzyme-adenylate formation (1994), J. Biol. Chem., 269, 31923-31928.
[Tomkinson 1991] Tomkinson, A.E.; Roberts, E.; Daly, G.; Totty, N.F.; Lindahl, T. Three distinct DNA ligases in mammalian cells (1991), J. Biol. Chem., 266, 21728-21735.
[Lasko 1990b] Lasko, D.D.; Tomkinson, A.E.; Lindahl, T. Mammalian DNA ligases. Biosynthesis and intracellular localization of DNA ligase I (1990), J. Biol. Chem., 265, 12618-12622.
[Tomkinson 1990] Tomkinson, A.E.; Lasko, D.D.; Daly, G.; Lindahl, T. Mammalian DNA ligases. Catalytic domain and size of DNA ligase I (1990), J. Biol. Chem., 265, 12611-12617.
[Cao 2002] Cao, W. DNA ligases: Structure, function and mechanism (2002), Curr. Org. Chem., 6, 827-839.
[Tomkinson 1998] Tomkinson, A.E.; Mackey, Z.B. Structure and function of mammalian DNA ligases (1998), Mutat. Res., 407, 1-9.
[Sriskanda 1998] Sriskanda, V.; Shuman, S. Mutational analysis of Chlorella virus DNA ligase: catalytic roles of domain I and motif VI (1998), Nucleic Acids Res., 26, 4618-4625.
[Pascal 2008] Pascal, J.M. DNA and RNA ligases: structural variations and shared mechanisms (2008), Curr. Opin. Struct. Biol., 18, 96-105.
[Crut 2008] Crut, A.; Nair, P.A.; Koster, D.A.; Shuman, S.; Dekker, N.H. Dynamics of phosphodiester synthesis by DNA ligase (2008), Proc. Natl. Acad. Sci. USA, 105, 6894-6899.
[Shuman 2009] Shuman, S. DNA ligases: progress and prospects (2009), J. Biol. Chem., 284, 17365-17369.
[Piserchio 2010] Piserchio, A.; Nair, P.A.; Shuman, S.; Ghose, R. Solution NMR studies of Chlorella virus DNA ligase-adenylate (2010), J. Mol. Biol., 395, 291-308.
[Samai 2011] Samai, P.; Shuman, S. Structure-function analysis of the OB and latch domains of Chlorella virus DNA ligase (2011), J. Biol. Chem., 286, 22642-22652.
[Nishida 2005] Nishida, H.; Tsuchiya, D.; Ishino, Y.; Morikawa, K. Overexpression, purification and crystallization of an archaeal DNA ligase from Pyrococcus furiosus (2005), Acta Crystallogr. Sect. F, 61, 1100-1102.
[Sillero 2002] Sillero, M.A.G.; Montes, M.; de Diego, A.; del Valle, M.; Atencia, E.A.; Sillero, A. Thermostable Pyrococcus furiosus DNA ligase catalyzes the synthesis of (di)nucleoside polyphosphates (2002), Extremophiles, 6, 45-50.
[Kiyonari 2006] Kiyonari, S.; Takayama, K.; Nishida, H.; Ishino, Y. Identification of a novel binding motif in Pyrococcus furiosus DNA ligase for the functional interaction with proliferating cell nuclear antigen (2006), J. Biol. Chem., 281, 28023-28032.
[Nishida 2006] Nishida, H.; Kiyonari, S.; Ishino, Y.; Morikawa, K. The closed structure of an archaeal DNA ligase from Pyrococcus furiosus (2006), J. Mol. Biol., 360, 956-967.
[Tanabe 2014] Tanabe, M.; Ishino, S.; Ishino, Y.; Nishida, H. Mutations of Asp540 and the domain-connecting residues synergistically enhance Pyrococcus furiosus DNA ligase activity (2014), FEBS Lett., 588, 230-235.
[Tanabe 2012] Tanabe, M.; Ishino, S.; Yohda, M.; Morikawa, K.; Ishino, Y.; Nishida, H. Structure-based mutational study of an archaeal DNA ligase towards improvement of ligation activity (2012), ChemBioChem, 13, 2575-2582.
[Lohman 2014] Lohman, G.J.; Zhang, Y.; Zhelkovsky, A.M.; Cantor, E.J.; Evans, T.C. Efficient DNA ligation in DNA-RNA hybrid helices by Chlorella virus DNA ligase (2014), Nucleic Acids Res., 42, 1831-1844.